# membrane fusion protein, multidrug efflux system
KEGG ortholog K07799
Symbol: mdtA

[Pathways]
* Two-component system (map02020)

[Functional classification]
* KEGG Orthology (KO) > Brite Hierarchies > Protein families: signaling and cellular processes > Transporters
* Transporters > Other transporters > Accessory factors involved in transport

[Genes in model organisms]
* Escherichia coli K-12 MG1655: mdtA
* Pseudomonas aeruginosa PAO1: PA2528

[Cross-references]
* COG: COG0845
* TC: 8.A.1

[References]
* Nagakubo S et al. The putative response regulator BaeR stimulates multidrug resistance of Escherichia coli via a novel multidrug exporter system, MdtABC. J Bacteriol 184:4161-7 (2002) doi:10.1128/JB.184.15.4161-4167.2002
